BMP and activin membrane-bound inhibitor homolog (gene BAMBI, UniProt Q13145, HMDBP14543); also called Non-metastatic gene A protein, Putative transmembrane protein NMA

Organism: Homo sapiens
Specific function: Negatively regulates TGF-beta signaling.
Domains: BAMBI (PF06211)

Associated metabolites:
TGF-beta

Pathways:
TGF-beta signaling pathway (map04350); Wnt signaling pathway (map04310)

Gene Ontology:
Biological process: positive regulation of cell proliferation; regulation of cell shape; positive regulation of transcription, DNA-dependent; negative regulation of transforming growth factor beta receptor signaling pathway; transforming growth factor beta receptor signaling pathway; positive regulation of protein binding; cell migration; negative regulation of osteoblast differentiation; positive regulation of canonical Wnt receptor signaling pathway; negative regulation of BMP signaling pathway; positive regulation of epithelial to mesenchymal transition
Cellular component: integral to membrane; cytoplasm; plasma membrane
Molecular function: type II transforming growth factor beta receptor binding; frizzled binding

References:
PMID 15489334, PMID 15164054, PMID 15340161, PMID 8621228